lead nitrate
Dicentrarchus labrax, Comparative Toxicogenomics Database, MeSH C017461

Lead nitrate results in decreased expression of mRNA:
- BCL2, CAT (PMID 27746373)
- HSP70, HSP90B1 (PMID 26976014)
- IGHM, IL1B (PMID 27041665)

Lead nitrate affects the expression of mRNA:
- ABCC1, ABCC2 (PMID 30041384)

Lead nitrate results in increased expression of mRNA:
- GSR (PMID 27041665)
- SOD1 (PMID 26976014)

Effects on cell and tissue processes:
- lead nitrate results in increased apoptotic process, in Brain, Cell Line, Transformed (PMID 27746373)
- lead nitrate affects mitotic cell cycle process, in Brain, Cell Line, Transformed (PMID 27746373)
- lead nitrate results in increased positive regulation of cell death, in Leukocytes, Cells, Cultured (PMID 27041665)
- lead nitrate results in increased positive regulation of cell death, in Erythrocytes, Cells, Cultured (PMID 26976014)
- lead nitrate results in increased reactive oxygen species biosynthetic process, in Brain, Cell Line, Transformed (PMID 27746373)
